Organism: Acinetobacter baumannii (strain SDF)

Sub-pathway: isopentenyl diphosphate from 1-deoxy-D-xylulose 5-phosphate
Step 1 of 6: 1-deoxy-D-xylulose 5-phosphate reductoisomerase, gene dxr (ABSDF1684), UniProt B0VMU8, EC 1.1.1.267
  1-deoxy-D-xylulose 5-phosphate + NADPH + H(+) => 2-C-methyl-D-erythritol 4-phosphate + NADP(+) [RHEA:13717]
  Cofactors: Mg(2+), Mn(2+)
  Evidence for the pathway: by sequence model
Step 2 of 6: 2-C-methyl-D-erythritol 4-phosphate cytidylyltransferase, gene ispD (ABSDF2025), UniProt B0VQH8, EC 2.7.7.60
  2-C-methyl-D-erythritol 4-phosphate + CTP + H(+) = 4-CDP-2-C-methyl-D-erythritol + diphosphate [RHEA:13429]
  Function: Catalyzes the formation of 4-diphosphocytidyl-2-C-methyl-D-erythritol from CTP and 2-C-methyl-D-erythritol 4-phosphate (MEP).
  Evidence for the pathway: by sequence model
Step 4 of 6: 2-C-methyl-D-erythritol 2,4-cyclodiphosphate synthase, gene ispF (ABSDF1672), UniProt B0VMT6, EC 4.6.1.12
  4-CDP-2-C-methyl-D-erythritol 2-phosphate = 2-C-methyl-D-erythritol 2,4-cyclic diphosphate + CMP [RHEA:23864]
  Cofactors: a divalent metal cation
  Evidence for the pathway: by sequence model
Step 5 of 6: 4-hydroxy-3-methylbut-2-en-1-yl diphosphate synthase (flavodoxin), gene ispG (ABSDF3001), UniProt B0VKR8, EC 1.17.7.3
  (2E)-4-hydroxy-3-methylbut-2-enyl diphosphate + oxidized [flavodoxin] + H2O + 2 H(+) = 2-C-methyl-D-erythritol 2,4-cyclic diphosphate + reduced [flavodoxin] [RHEA:43604]
  Cofactors: [4Fe-4S] cluster
  Function: Converts 2C-methyl-D-erythritol 2,4-cyclodiphosphate (ME-2,4cPP) into 1-hydroxy-2-methyl-2-(E)-butenyl 4-diphosphate.
  Evidence for the pathway: by sequence model
Step 6 of 6: 4-hydroxy-3-methylbut-2-enyl diphosphate reductase, gene ispH (ABSDF0323), UniProt B0VQ53, EC 1.17.7.4
  isopentenyl diphosphate + 2 oxidized [2Fe-2S]-[ferredoxin] + H2O = (2E)-4-hydroxy-3-methylbut-2-enyl diphosphate + 2 reduced [2Fe-2S]-[ferredoxin] + 2 H(+) [RHEA:24488]
  dimethylallyl diphosphate + 2 oxidized [2Fe-2S]-[ferredoxin] + H2O = (2E)-4-hydroxy-3-methylbut-2-enyl diphosphate + 2 reduced [2Fe-2S]-[ferredoxin] + 2 H(+) [RHEA:24825]
  Cofactors: [4Fe-4S] cluster
  Function: Catalyzes the conversion of 1-hydroxy-2-methyl-2-(E)-butenyl 4-diphosphate (HMBPP) into a mixture of isopentenyl diphosphate (IPP) and dimethylallyl diphosphate (DMAPP). Acts in the terminal step of the DOXP/MEP pathway for isoprenoid precursor biosynthesis.
  Evidence for the pathway: by sequence model

Pathway: isopentenyl diphosphate biosynthesis via DXP pathway (isoprenoid biosynthesis) in Acinetobacter baumannii (strain SDF).
